alsterpaullone
organism not stated, Comparative Toxicogenomics Database, MeSH C120793

Alsterpaullone results in decreased activity of protein:
- GSK3B (PMID 16055726)
